Candidate Homo sapiens genes, from OCR of the figure and alias matching: IRF9, GFAP, MCL1

Caption: Schematic drawing to illustrate JAK-STAT signaling pathway.
Paper: Research on the Potential Mechanism of Gypenosides on Treating Thyroid-Associated Ophthalmopathy Based on Network Pharmacology. Kaijun Li, et al. Med Sci Monit. 2019;25:4923-4932. PMC6621796, Figure 11
Pathway figure: Schematic drawing to illustrate JAK-STAT signaling pathway
